Drugs, Chinese Herbal
organism not stated, Comparative Toxicogenomics Database, MeSH D004365

Interactions in context:
- Drugs, Chinese Herbal inhibits the reaction [Streptozocin results in increased expression of EDN1 mRNA] (PMID 15015294)
- Drugs, Chinese Herbal inhibits the reaction [Streptozocin results in increased expression of EDNRA mRNA] (PMID 15015294)

Effects on cell and tissue processes:
- Drugs, Chinese Herbal affects peristalsis, in Gastrointestinal Tract (PMID 19016407)
